Schematic representation of acetate metabolism in procyclic trypanosomes grown in glucose-rich conditions
The threonine degradation pathway of the Trypanosoma brucei procyclic form: the main carbon source for lipid biosynthesis is under metabolic control. Yoann Millerioux, et al. Mol Microbiol. 2013 Oct;90(1):114-129. PMC4034587, F1

Schematic representation of acetate metabolism in procyclic trypanosomes grown in glucose-rich conditions. Black arrows indicate enzymatic steps of glucose, proline and threonine metabolism, dashed arrows symbolize steps supposed to occur at a background level or not at all, and double line arrows represent de novo sterol and fatty acid biosynthesis from acetyl-CoA. Excreted end-products of metabolism of glucose, proline and threonine are boxed. Indicated enzymes are: 1, threonine 3-dehydrogenase (TDH); 2, 2-amino-3-ketobutyrate coenzyme A ligase; 3, pyruvate dehydrogenase complex (PDH); 4, acetate:succinate CoA-transferase (ASCT); 5, acetyl-CoA thioesterase (ACH); 6, succinyl-CoA synthetase; 7, AMP-dependent acetyl-CoA synthetase (AceCS); 8, phosphoenolpyruvate carboxykinase (PEPCK). AcCoA, acetyl-CoA; AOB, amino oxobutyrate; CIT, citrate; DHAP, dihydroxyacetone phosphate; G3P, glyceraldehyde 3-phosphate; KG, 2-ketoglutarate; MAL, malate; OA, oxaloacetate; PEP, phosphoenolpyruvate; PYR, pyruvate.
